# Transferred to 3.4.13.18
EC 3.4.3.2
Class: Hydrolases > Acting on peptide bonds (peptidases) > Dipeptide hydrolases (deleted sub-subclass)

## Comment
* Transferred entry: glycyl-leucine dipeptidase. Now EC 3.4.13.18, cytosol nonspecific dipeptidase

## History
* EC 3.4.3.2 created 1961, deleted 1972
